# Stachyose + H2O <=> Raffinose + D-Galactose
KEGG reaction R03634

Equation:
Stachyose + H2O <=> Raffinose + D-Galactose

Compounds:
- H2O (C00001, H2O)
- D-Galactose (C00124, C6H12O6)
- Raffinose (C00492, C18H32O16)
- Stachyose (C01613, C24H42O21)

Substrate-product pairs:
- Raffinose / Stachyose (RC00059)
- D-Galactose / Stachyose (RC00451)

Pathways:
- Galactose metabolism (map00052)
- Metabolic pathways (map01100)

Enzymes:
- alpha-galactosidase (EC 3.2.1.22)

Orthologs:
- alpha-galactosidase (GLA, K01189): human GLA
- alpha-galactosidase (melA, K07406): E. coli melA
- alpha-galactosidase (galA, rafA, K07407): Arabidopsis AT3G56310, AGAL2, AGAL1

Comment:
- Same as: R06152

Cross-references:
- RHEA: 70282
